MNXR137626: b-ketoacyl synthetase (Iso-C16:0)

Reaction: 5 CO2 + 10 NADP(+) + 5 ACP + Iso-C16:0 ACP + 5 H2O = 5 Malonyl-acyl-carrierprotein- + 10 NADPH + Iso-C6:0 ACP
Not balanced or not checked.
Compounds:
- CO2 (MNXM13; chebi:16526), CO2, charge 0, SMILES O=C=O
- NADP(+) (MNXM5; chebi:58349), C21H25N7O17P3, charge -3, SMILES NC(=O)C1=CC=C[N+]([C@@H]2O[C@H](COP(=O)([O-])OP(=O)([O-])OC[C@H]3O[C@@H](N4C=NC5=C4N=CN=C5N)[C@H](OP(=O)([O-])[O-])[C@@H]3O)[C@@H](O)[C@H]2O)=C1
- ACP (MNXM740696; seedM:cpd11493)
- Iso-C16:0 ACP (MNXM8752; seedM:cpd17013)
- H2O (WATER; mnx:WATER), H2O, charge 0, SMILES [H]O[H]
- Malonyl-acyl-carrierprotein- (MNXM731940; seedM:cpd11492)
- NADPH (MNXM738702; chebi:57783), C21H26N7O17P3, charge -4, SMILES NC(=O)C1=CN([C@@H]2O[C@H](COP(=O)([O-])OP(=O)([O-])OC[C@H]3O[C@@H](N4C=NC5=C4N=CN=C5N)[C@H](OP(=O)([O-])[O-])[C@@H]3O)[C@@H](O)[C@H]2O)C=CC1
- Iso-C6:0 ACP (MNXM8756; seedM:cpd17015)
EC numbers: 2.3.1.41 (beta-ketoacyl-[acyl-carrier-protein] synthase I)

The same reaction in each source database:
- ModelSEED rxn13671 (b-ketoacyl synthetase (Iso-C16:0); C160ISN): 10 NADPH + 10 H+ + 5 Malonyl-acyl-carrierprotein- + Iso-C6:0 ACP = 5 H2O + 10 NADP + 5 CO2 + 5 ACP + Iso-C16:0 ACP
